Increase, Tissue Degeneration, Necrosis & Atrophy leads to Increase, Respiratory or Squamous Metaplasia
Key event relationship 888, AOP-Wiki
Upstream event: Increase, Tissue Degeneration, Necrosis & Atrophy
Downstream event: Increase, Respiratory or Squamous Metaplasia

Part of:
- Intracellular Acidification Induced Olfactory Epithelial Injury Leading to Site of Contact Nasal Tumors (AOP 136)

Description:
Sustained atrophy/degeneration olfactory epithelium under the influence of a cytotoxic agent leads to adaptive tissue remodeling. Cell types unique to olfactory epithelium, e.g. olfactory neurons, sustentacular cells and Bowmans glands, are replaced by cell types comprising respiratory epithelium or squamous epithelium.

Biological plausibility:
The biological plausibility of the linkage between these key events is well established. Metaplastic change is a commonly observed adaptive response to chronic toxicant induced injury to olfactory epithelium and tissues in general.

Empirical evidence:
Tissue degeneration, necrosis and atrophy have been observed consistently after inhalation exposure to the chemical initiator vinyl acetate[1].

Uncertainties and inconsistencies:
We are unaware of any uncertainties or inconsistencies.

Quantitative understanding:
Refer to exposure-response tables.

Taxonomic applicability:
Necrosis, tissue degeneration and atrophy of the olfactory epithelium preceding metaplasia have been observed in rats and mice[2].

References:
- ↑ Bogdanffy, Dreef-van der Meulen, Beems, Feron, Cascieri, Tyler, Vinegar and Rickard (1994). Chronic toxicity and oncogenicity inhalation study with vinyl acetate in the rat and mouse. Fundam Appl Toxicol. 23: 215-229, Bogdanffy, Gladnick, Kegelman and Frame (1997). FOUR-WEEK INHALATION CELL PROLIFERATION STUDY OF THE EFFECTS OF VINYL ACETATE ON RAT NASAL EPITHELIUM. Inhalation Toxicology, Taylor & Francis. 9: 331-350, Hotchkiss, Krieger, Harkema and Mahoney (2013). Draft Report: VINYL ACETATE: EVALUATION OF VINYL ACETATE-SPECIFIC DNA ADDUCTS, HISTOPATHOLOGY AND EPITHELIAL CELL PROLIFERATION IN NASAL AIRWAYS OF Crl:CD(SD) RATS REPEATEDLY EXPOSED TO VINYL ACETATE VAPORS. Washington, DC, The Vinyl Acetate Council
- ↑ Bogdanffy, Dreef-van der Meulen, Beems, Feron, Cascieri, Tyler, Vinegar and Rickard (1994). Chronic toxicity and oncogenicity inhalation study with vinyl acetate in the rat and mouse. Fundam Appl Toxicol. 23: 215-229, Bogdanffy, Gladnick, Kegelman and Frame (1997). FOUR-WEEK INHALATION CELL PROLIFERATION STUDY OF THE EFFECTS OF VINYL ACETATE ON RAT NASAL EPITHELIUM. Inhalation Toxicology, Taylor & Francis. 9: 331-350, Hotchkiss, Krieger, Harkema and Mahoney (2013). Draft Report: VINYL ACETATE: EVALUATION OF VINYL ACETATE-SPECIFIC DNA ADDUCTS, HISTOPATHOLOGY AND EPITHELIAL CELL PROLIFERATION IN NASAL AIRWAYS OF Crl:CD(SD) RATS REPEATEDLY EXPOSED TO VINYL ACETATE VAPORS. Washington, DC, The Vinyl Acetate Council